Relations of Homo sapiens 2-trans,6-trans-farnesyl diphosphate(3-) in Recon X, through Pathway Commons
The pairs below are inferred automatically from reactions and complexes. Any citations are for those, not for the pair itself.

2-trans,6-trans-farnesyl diphosphate(3-) is produced from geranyl diphosphate(3-) [PMID 8188698, 17477828, 17477829]; isopentenyl diphosphate(3-) [PMID 8188698, 9741684, 10026212, 16684881, 17477828, 17477829]; presqualene diphosphate(3-) [PMID 1527001, 7864626, 8509416, 11108725, 17180682].
2-trans,6-trans-farnesyl diphosphate(3-) is used to produce 2-cis,6-trans,10-trans-geranylgeranyl diphosphate; 2-trans,6-trans,10-trans-geranylgeranyl diphosphate(3-) [PMID 17477828, 17477829]; presqualene diphosphate(3-) [PMID 1527001, 7864626, 8509416, 11108725, 17180682]; squalene [PMID 1318747].
2-trans,6-trans-farnesyl diphosphate(3-) reacts with isopentenyl diphosphate(3-) [PMID 7374371, 12591616, 14652022, 16262699, 17477828, 17477829 and 4 more]; prenyl diphosphate(3-) [PMID 9054372, 9741684].